Drug: Sulthiame (USAN)
KEGG drug D01787
Also called: Sultiame (JP18); Ospolot (TN)

## Properties
- Formula: C10H14N2O4S2
- Exact mass: 290.0395
- Mol weight: 290.36

## Efficacy
- Antiepileptic, Carbonic anhydrase inhibitor

## Class
- Neuropsychiatric agent
- DG03199  Antiepileptic agent

## Classification
- Anatomical Therapeutic Chemical (ATC) classification > N NERVOUS SYSTEM > N03 ANTIEPILEPTICS > N03A ANTIEPILEPTICS > N03AX Other antiepileptics > N03AX03 Sultiame
- Therapeutic category of drugs in Japan > 1  Agents affecting nervous system and sensory organs > 11  Agents affecting central nervous system > 113  Antiepileptics > 1137  Sulfonamides
- Drug groups > Neuropsychiatric agent > DG03199  Antiepileptic agent
- Drug classes > Neuropsychiatric agent > DG03199  Antiepileptic agent
- Drugs listed in the Japanese Pharmacopoeia > Chemicals

## Comment
- Sulfonamide derivative
- Therapeutic category: 1137
- ATC code: N03AX03
- Product: D01787<JP>

## Cross-references
- CAS: 61-56-3
- PubChem: 7848849
- ChEBI: 32171
- PDB-CCD: OSP[PDBj]
- LigandBox: D01787
- NIKKAJI: J4.400H
